# Transferred to 1.14.14.17
EC 1.14.13.132
Class: Oxidoreductases > Acting on paired donors, with incorporation or reduction of molecular oxygen > With NADH or NADPH as one donor, and incorporation of one atom of oxygen into the other donor

## Comment
  Transferred entry: squalene monooxygenase. Now EC 1.14.14.17, squalene monooxygenase

## History
  EC 1.14.13.132 created 1961 as EC 1.99.1.13, transferred 1965 to EC 1.14.1.3, part transferred 1972 to EC 1.14.99.7, transferred 2011 to EC 1.14.13.132, deleted 2015
